GMP reductase 1 (gene GMPR, UniProt P36959, HMDBP00685, locus 6p23); also called Guanosine 5'-monophosphate oxidoreductase 1, Guanosine monophosphate reductase 1

Organism: Homo sapiens
Type: enzyme
EC: 1.7.1.7
General function: Involved in catalytic activity
Specific function: Catalyzes the irreversible NADPH-dependent deamination of GMP to IMP. It functions in the conversion of nucleobase, nucleoside and nucleotide derivatives of G to A nucleotides, and in maintaining the intracellular balance of A and G nucleotides.
Domains: IMPDH (PF00478)

Reactions:
reaction R01134 (experimental data)

Pathways:
Adenine phosphoribosyltransferase deficiency (APRT) (SMP00535); Adenosine Deaminase Deficiency (SMP00144); Adenylosuccinate Lyase Deficiency (SMP00167); AICA-Ribosiduria (SMP00168); Azathioprine Action Pathway (SMP00427); Gout or Kelley-Seegmiller Syndrome (SMP00365); Lesch-Nyhan Syndrome (LNS) (SMP00364); Mercaptopurine Action Pathway (SMP00428); Mitochondrial DNA depletion syndrome (SMP00536); Molybdenum Cofactor Deficiency (SMP00203); Myoadenylate deaminase deficiency (SMP00537); Purine metabolism (map00230); Purine metabolism (map00230); Purine Nucleoside Phosphorylase Deficiency (SMP00210); Thioguanine Action Pathway (SMP00430); Xanthine Dehydrogenase Deficiency (Xanthinuria) (SMP00220); Xanthinuria type I (SMP00512); Xanthinuria type II (SMP00513)

Associated metabolites:
Inosinic acid; Guanosine monophosphate (PMID 17139284, 17016423); NADP; NADPH; Ammonia; Hydrogen Ion

Gene Ontology:
Biological process: purine nucleobase metabolic process; nucleotide metabolic process; response to cold; purine-containing compound salvage
Cellular component: cytosol
Function: gmp reductase activity; oxidoreductase activity, acting on nadh or nadph, nitrogenous group as acceptor; catalytic activity; oxidoreductase activity; oxidoreductase activity, acting on nadh or nadph
Molecular function: GMP reductase activity; metal ion binding
Process: metabolic process; nitrogen compound metabolic process; cellular nitrogen compound metabolic process; nucleobase, nucleoside, nucleotide and nucleic acid metabolic process; nucleobase, nucleoside and nucleotide metabolic process; nucleoside phosphate metabolic process; nucleotide metabolic process; oxidation reduction

References:
PMID 14574404, PMID 15489334, PMID 2758468, PMID 1661705, PMID 2570640, PMID 1694726, PMID 1757097